SNR55 (SGD:S000006446)
Organism: Saccharomyces cerevisiae S288C
Type: Gene Ontology causal activity model

Annotated activities:
- SNR55 acts in rRNA methylation [match to sequence model: PMID 10024243]
- SNR55 has rRNA 2'-O-ribose methylation guide activity [match to sequence model: PMID 10024243]
Other statements:
- SNR55 (located in nucleolus) [curator inference: PMID 10024243]
- SNR55 (part of box C/D methylation guide snoRNP complex) [curator inference: PMID 10024243]